11E, 13E-eicosadienoate (cpd25866) in ModelSEED biochemistry

formula C20H35O2, charge -1, mass 308.0; SMILES CCCCCC/C=C/C=C/CCCCCCCCCC(=O)[O-]; InChIKey UNFHLCKMPAPDAZ-XBLVEGMJSA-M

Synonyms: (11E, 13E)-icosadienoate; (11E,13E)-eicosa-11,13-dienoate; (11E,13E)-eicosadienoate; (11E,13E)-eicosadienoic acid; (11E,13E)-icosa-11,13-dienoate; 11E, 13E-eicosadienoic acid; all-trans-11,13-eicosadienoate

MetaCyc CPD-9842

Formed in:
- H2O + NADP + eicosanal <=> NADPH + 6 H+ + 11E, 13E-eicosadienoate (rxn36550, EC 1.2.1.5)
- H2O + NAD + eicosanal <=> NADH + 6 H+ + 11E, 13E-eicosadienoate (rxn36551, EC 1.2.1.5)
Consumed in:
- NADPH + 11E, 13E-eicosadienoate => H2O + NADP + 4 H+ + Abietal (rxn36595, EC 1.2.1.5)
- NADH + 11E, 13E-eicosadienoate => H2O + NAD + 4 H+ + Abietal (rxn36596, EC 1.2.1.5)
- NADPH + 11E, 13E-eicosadienoate => H2O + NADP + 4 H+ + levopimaradienal (rxn36603, EC 1.2.1.5)
- NADH + 11E, 13E-eicosadienoate => H2O + NAD + 4 H+ + levopimaradienal (rxn36604, EC 1.2.1.5)
- NADPH + 11E, 13E-eicosadienoate => H2O + NADP + 4 H+ + neoabietadienal (rxn36611, EC 1.2.1.5)
- NADH + 11E, 13E-eicosadienoate => H2O + NAD + 4 H+ + neoabietadienal (rxn36612, EC 1.2.1.5)
- NADPH + 11E, 13E-eicosadienoate => H2O + NADP + 4 H+ + Palustradienal (rxn36619, EC 1.2.1.5)
- NADH + 11E, 13E-eicosadienoate => H2O + NAD + 4 H+ + Palustradienal (rxn36620, EC 1.2.1.5)
- NADPH + 11E, 13E-eicosadienoate => H2O + NADP + 6 H+ + dehydroabietadienal (rxn36627, EC 1.2.1.5)
- NADH + 11E, 13E-eicosadienoate => H2O + NAD + 6 H+ + dehydroabietadienal (rxn36628, EC 1.2.1.5)
- NADPH + 11E, 13E-eicosadienoate => H2O + NADP + 4 H+ + Isopimaradienal (rxn36635, EC 1.2.1.5)
- NADH + 11E, 13E-eicosadienoate => H2O + NAD + 4 H+ + Isopimaradienal (rxn36636, EC 1.2.1.5)